Reaction: galactitol-1-phosphate:NAD oxidoreductase
KEGG reaction R05571

## Equation
Galactitol 1-phosphate + NAD+ <=> D-Tagatose 6-phosphate + NADH + H+

## Compounds
- NAD+ (C00003, C21H28N7O14P2)
- NADH (C00004, C21H29N7O14P2)
- H+ (C00080, H)
- D-Tagatose 6-phosphate (C01097, C6H13O9P)
- Galactitol 1-phosphate (C06311, C6H15O9P)

## Substrate-product pairs
- NAD+ / NADH (RC00001)
- D-Tagatose 6-phosphate / Galactitol 1-phosphate (RC00085)

## Pathways
- Galactose metabolism (map00052)
- Metabolic pathways (map01100)

## Enzymes
- galactitol-1-phosphate 5-dehydrogenase (EC 1.1.1.251)

## Orthologs
- galactitol-1-phosphate 5-dehydrogenase (gatD, K00094): E. coli gatD

## Cross-references
- RHEA: 28109
